cell division protein FtsZ (ftsZ, PA4407)

Organism: Pseudomonas aeruginosa PAO1
Location: Cytoplasmic
General function: FtsZ-dependent cytokinesis
Specific function: GTP binding, GTPase activity

Gene Ontology:
Function: GTP binding; GTPase activity
Process: FtsZ-dependent cytokinesis